MNXR179649: R_Bc2

Reaction: sucrose = Sucrose_biomass
Not balanced or not checked.
Compounds:
- sucrose (MNXM1104180; chebi:17992), C12H22O11, charge 0, SMILES OC[C@H]1O[C@@](CO)(O[C@H]2O[C@H](CO)[C@@H](O)[C@H](O)[C@H]2O)[C@@H](O)[C@@H]1O
- Sucrose_biomass (MNXM683065; seedM:cpd29824)

The same reaction in each source database:
- ModelSEED rxn31109 (R_Bc2): Sucrose = Sucrose_biomass
